# Aspartate carbamoyltransferase (gene PYRB, UniProt Q2NIC0, HMDBP12483); also called Aspartate transcarbamylase, ATCase

Organism: Methanosphaera stadtmanae DSM 3091
EC: 2.1.3.2
Domains: OTCace (PF00185), OTCace_N (PF02729)

## Pathways
Alanine, aspartate and glutamate metabolism (map00250); Biosynthesis of cofactors (map01240); Pyrimidine metabolism (map00240); UMP biosynthesis via de novo pathway

## Associated metabolites
Carbamoyl

## Gene Ontology
Biological process: cellular amino acid metabolic process; 'de novo' pyrimidine nucleobase biosynthetic process; 'de novo' UMP biosynthetic process
Molecular function: amino acid binding; aspartate carbamoyltransferase activity

## References
PMID 16385054